D-Galactono-1,4-lactone (cpd02143) in ModelSEED biochemistry

formula C6H10O6, charge 0, mass 178.0; SMILES O=C1O[C@@H]([C@H](O)CO)[C@H](O)[C@H]1O; InChIKey SXZYCXMUPBBULW-AIHAYLRMSA-N

Synonyms: 1,4-D-Galactonolactone; D-(-)-galactonic acid gamma-lactone; D-Galactonic acid, gamma-lactone; D-galactonate-gamma-lactone; D-galactonic acid g-lactone; D-galactonic acid gamma-lactone; D-galactonic acid, gamma-lactone; D-galactono-gamma-lactone

KEGG C03383; MetaCyc D-GALACTONO-1-4-LACTONE; ChEBI 15895

Formed in:
- NAD + Galactose <=> NADH + H+ + D-Galactono-1,4-lactone (rxn00810, EC 1.1.1.48)
- NADP + Galactose <=> NADPH + H+ + D-Galactono-1,4-lactone (rxn00813, EC 1.1.1.120, 1.1.1.48)
- NAD + beta D-Galactose <=> NADH + H+ + D-Galactono-1,4-lactone (rxn15124, EC 1.1.1.48)
- NAD + alpha-D-Galactose <=> NADH + H+ + D-Galactono-1,4-lactone (rxn15125, EC 1.1.1.48)
- NADP + beta D-Galactose <=> NADPH + H+ + D-Galactono-1,4-lactone (rxn15130, EC 1.1.1.120)
- NADP + alpha-D-Galactose <=> NADPH + H+ + D-Galactono-1,4-lactone (rxn15131, EC 1.1.1.120)
- D-Galactono-1,4-lactone [outside] <=> D-Galactono-1,4-lactone [inside] (rxn46499)
Consumed in:
- H2O + D-Galactono-1,4-lactone => H+ + D-Galactonate (rxn02174, EC 3.1.1.25)